Mycobactin biosynthesis in Mycobacterium tuberculosis H37Rv
Subsystem of iEK1008, a genome-scale metabolic model of Mycobacterium tuberculosis H37Rv. It holds 5 reactions and 10 genes.

reaction | equation | compartment | EC | gene rule | PMID
MBTG: MNXR6565 | L-Lysine + NADPH + O2 ⇌ H2O + N6-Hydroxy-L-lysine + NADP+ | cytosol | - | mbtG [Rv2378c] | -
MBTK3 | H+ + Malonyl-[acyl-carrier protein] + N6-Hydroxy-L-lysine → Acyl carrier protein + N6-Hydroxy-L-lysine coupled to malonyl group | cytosol | - | mbtK [Rv1347c] | -
MBTA3 | Acetoacetate + 3 H+ + N6-Hydroxy-L-lysine + N6-Hydroxy-L-lysine coupled to malonyl group + NADH + Salicylate + L-Threonine → 6 H2O + Mycobactin with malonyl group + NAD+ | cytosol | - | mbtA [Rv2384] and mbtB [Rv2383c] and mbtC [Rv2382c] and mbtD [Rv2381c] and mbtE [Rv2380c] and mbtF [Rv2379c] and Rv2377c | -
MBTA1 | Acetoacetate + H+ + N6-Hydroxy-L-lysine + N6-Hydroxy-L-lysine coupled to malonyl group + NADH + Salicylate + L-Threonine → 6 H2O + Mycobactin T + NAD+ | cytosol | - | mbtA [Rv2384] and mbtB [Rv2383c] and mbtC [Rv2382c] and mbtD [Rv2381c] and mbtE [Rv2380c] and mbtF [Rv2379c] and Rv2377c | -
SALSYN: Salicylate synthase | Isochorismate → Pyruvate + Salicylate | cytosol | 4.2.99.21 | mbtI [Rv2386c] | -